bupropion degradation

Source: MetaCyc pathway diagram

Processes:
1. A + erythrohydrobupropion => A(H2) + bupropion
2. threohydrobupropion + A => bupropion + A(H2)
3. bupropion => 3-chlorobenzoate
4. 3-chlorobenzoate + gly => m-chlorohippurate + H2O
5. bupropion + a reduced [NADPH-hemoprotein reductase] + O2 => hydroxybupropion + an oxidized [NADPH-hemoprotein reductase] + H2O
   catalysed by: cytochrome P450 2B6 [endoplasmic reticulum membrane] (needs or is activated by NADPH [endoplasmic reticulum membrane]) (inhibited by 2-phenyl-2-(1-piperdinyl)propane [endoplasmic reticulum membrane])

Identifier: PWY66-241
